Pathway: phosphatidylethanolamine biosynthesis
Organism: Burkholderia mallei (strain SAVP1)

Class: Phospholipid metabolism

Sub-pathway: phosphatidylethanolamine from CDP-diacylglycerol
Step 2 of 2: Phosphatidylserine decarboxylase proenzyme, gene psd (BMASAVP1_A1116), UniProt A1V2K3, EC 4.1.1.65
  a 1,2-diacyl-sn-glycero-3-phospho-L-serine + H(+) = a 1,2-diacyl-sn-glycero-3-phosphoethanolamine + CO2 [RHEA:20828]
  Cofactors: pyruvate
  Location: Cell membrane; Peripheral membrane protein
  Evidence for the pathway: by sequence model
